Tricarboxylic acid cycle in Amblyrhynchus cristatus (Galapagos marine iguana)

Class: Carbohydrate metabolism

Sub-pathway: isocitrate from oxaloacetate
Step 1 of 2: Citrate synthase, mitochondrial, gene CS, UniProt Q0GNE1, EC 2.3.3.1
  oxaloacetate + acetyl-CoA + H2O = citrate + CoA + H(+) [RHEA:16845]
  Location: Mitochondrion matrix
